iDPM21RW: Model of Dolosigranulum pigrum 83VPs KB5 (BioModels MODEL2012220003): Reactions with no subsystem (part 7 of 7)
Organism: Dolosigranulum pigrum
1032 reactions and 418 genes.

874. Ribose transport via diffusion (extracellular to periplasm)
   D-Ribose [extracellular space] <=> D-Ribose [periplasm]

875. D-ribose transport via ABC system (periplasm), EC 3.6.3.17
   ATP [cytosol] + H2O [cytosol] + D-Ribose [periplasm] => ADP [cytosol] + H+ [cytosol] + Phosphate [cytosol] + D-Ribose [cytosol]
   Genes: WP_081476658.1 or WP_143333241.1 or WP_143333388.1 or WP_143333881.1

876. L-proline transport via ABC system
   ATP [cytosol] + H2O [cytosol] + L-Proline [extracellular space] => ADP [cytosol] + H+ [cytosol] + Phosphate [cytosol] + L-Proline [cytosol]
   Genes: WP_143333602.1 or (WP_112767289.1 and WP_112789874.1 and WP_112789875.1)

877. L proline reversible transport via proton symport
   H+ [extracellular space] + L-Proline [extracellular space] <=> H+ [cytosol] + L-Proline [cytosol]
   Genes: WP_077862938.1

878. L-proline:tRNA(Pro) ligase (AMP-forming), EC 6.1.1.15
   TRNA(Pro) + ATP + L-Proline => L-Prolyl-tRNA(Pro) + AMP + Diphosphate  (cytosol)
   Genes: WP_010752132.1

879. Na+/Proline-L symporter
   Sodium [extracellular space] + L-Proline [extracellular space] => Sodium [cytosol] + L-Proline [cytosol]
   Genes: WP_077862938.1

880. Putrescine transport via ABC system, EC 3.6.3.31
   ATP [cytosol] + H2O [cytosol] + Putrescine [extracellular space] => ADP [cytosol] + H+ [cytosol] + Phosphate [cytosol] + Putrescine [cytosol]
   Genes: WP_111950235.1

881. Pullulane hydrolysis by alpha-1,6 pullulanase and ?
   399 H2O + Pullulan (n=1200 repeat units, alpha-1,4 and alph-1,6 bounds) => 400 Maltotriose  (extracellular space)
   Genes: WP_143333788.1

882. Raffinose transport in via proton symport
   H+ [extracellular space] + Raffinose [extracellular space] => H+ [cytosol] + Raffinose [cytosol]

883. Riboflavin transport in via proton symport
   H+ [extracellular space] + Riboflavin [extracellular space] => H+ [cytosol] + Riboflavin [cytosol]
   Genes: WP_143333555.1

884. L-rhamnose transport (ATP-dependent)
   ATP [cytosol] + H2O [cytosol] + L-Rhamnose [extracellular space] => ADP [cytosol] + H+ [cytosol] + Phosphate [cytosol] + L-Rhamnose [cytosol]
   Genes: WP_004636556.1 and WP_143333293.1

885. Ribonucleoside-triphosphate reductase (ATP) (flavodoxin)
   ATP + Flavodoxin (reduced) - obsolete => DATP + H2O + Flavodoxin (oxidized) - obsolete  (cytosol)
   Genes: WP_111951215.1

886. Ribonucleoside-triphosphate reductase (GTP) (flavodoxin)
   GTP + Flavodoxin (reduced) - obsolete => DGTP + H2O + Flavodoxin (oxidized) - obsolete  (cytosol)
   Genes: WP_111951215.1

887. Ribonucleoside-triphosphate reductase (CTP) (flavodoxin)
   CTP + Flavodoxin (reduced) - obsolete => DCTP + H2O + Flavodoxin (oxidized) - obsolete  (cytosol)
   Genes: WP_111951215.1

888. Salmochelin S4 Fe III transport via ton system extracellular
   H+ [periplasm] + Salmochelin-S4-Fe-III [extracellular space] => H+ [cytosol] + Salmochelin-S4-Fe-III [periplasm]

889. Salmochelin S4 Fe III transport via ABC system periplasm
   ATP [cytosol] + H2O [cytosol] + Salmochelin-S4-Fe-III [periplasm] => ADP [cytosol] + H+ [cytosol] + Phosphate [cytosol] + Salmochelin-S4-Fe-III [cytosol]
   Genes: WP_112787609.1

890. Salmochelin S4 Fe III reduction Fe III unloading
   Reduced riboflavin + 2 Salmochelin-S4-Fe-III => 2 Fe2+ + 2 H+ + Riboflavin + 2 Salmochelin-S4  (cytosol)

891. Salmochelin S4 transport via ABC system periplasm
   ATP [cytosol] + H2O [cytosol] + Salmochelin-S4 [cytosol] => ADP [cytosol] + H+ [cytosol] + Phosphate [cytosol] + Salmochelin-S4 [periplasm]
   Genes: WP_143333241.1

892. Salmochelin S4 transport secretion periplasm
   H+ [periplasm] + Salmochelin-S4 [periplasm] => H+ [cytosol] + Salmochelin-S4 [extracellular space]

893. Salicin transport via PEP:Pyr PTS
   Phosphoenolpyruvate [cytosol] + Salicin [extracellular space] => Pyruvate [cytosol] + Salicin 6-phosphate [cytosol]
   Genes: WP_004635730.1 and WP_143333576.1

894. Salicin 6 phosphate glucohydrolase, EC 3.2.1.86
   H2O + Salicin 6-phosphate => D-Glucose 6-phosphate + 2 Hydroxymethyl phenol  (cytosol)

895. D-sorbitol transport via PEP:Pyr PTS
   Phosphoenolpyruvate [cytosol] + D-Sorbitol [extracellular space] => Pyruvate [cytosol] + D-Sorbitol 6-phosphate [cytosol]
   Genes: WP_004636542.1 and WP_112788901.1 and WP_112788902.1

896. Shikimate transport via diffusion (extracellular to periplasm)
   Shikimate [extracellular space] <=> Shikimate [periplasm]

897. Shikimate transport in via proton symport (periplasm)
   H+ [periplasm] + Shikimate [periplasm] => H+ [cytosol] + Shikimate [cytosol]

898. Sulfite transport via diffusion (extracellular to periplasm)
   Sulfite [extracellular space] <=> Sulfite [periplasm]

899. Sulfite transport via ABC system (periplasm)
   ATP [cytosol] + H2O [cytosol] + Sulfite [periplasm] => ADP [cytosol] + H+ [cytosol] + Phosphate [cytosol] + Sulfite [cytosol]
   Genes: WP_143333338.1

900. Sulfate transport via diffusion (extracellular to periplasm)
   Sulfate [extracellular space] <=> Sulfate [periplasm]

901. Sulfate transport via ABC system (periplasm), EC 3.6.3.25
   ATP [cytosol] + H2O [cytosol] + Sulfate [periplasm] => ADP [cytosol] + H+ [cytosol] + Phosphate [cytosol] + Sulfate [cytosol]
   Genes: WP_077862206.1 or WP_111950235.1 or WP_143333338.1

902. Sucrose transport via PEP:Pyr PTS
   Phosphoenolpyruvate [cytosol] + Sucrose [extracellular space] => Pyruvate [cytosol] + Sucrose 6-phosphate [cytosol]
   Genes: WP_143332967.1 or (WP_004635730.1 and WP_143333576.1) or (WP_004635730.1 and WP_143333508.1 and WP_143333576.1)

903. Sucrose-phosphate phosphatase (Cof-type HAD-IIB family hydrolase), EC 3.1.3.24
   H2O + Sucrose 6-phosphate => Phosphate + Sucrose  (cytosol)
   Genes: WP_004635762.1

904. Sucrose transport transport via diffusion (extracellular to periplasm)
   Sucrose [extracellular space] <=> Sucrose [periplasm]

905. Sucrose transport via PEP:Pyr  (periplasm)
   Phosphoenolpyruvate [cytosol] + Sucrose [periplasm] => Pyruvate [cytosol] + Sucrose 6-phosphate [cytosol]
   Genes: WP_143332967.1 or WP_143333508.1

906. Sucrose ABC transporter (periplasm)
   ATP [cytosol] + H2O [cytosol] + Sucrose [periplasm] => ADP [cytosol] + H+ [cytosol] + Phosphate [cytosol] + Sucrose [cytosol]
   Genes: WP_111950235.1

907. Sulfate transport via ABC system, EC 3.6.3.25
   ATP [cytosol] + H2O [cytosol] + Sulfate [extracellular space] => ADP [cytosol] + H+ [cytosol] + Phosphate [cytosol] + Sulfate [cytosol]
   Genes: WP_077862206.1 or WP_143333338.1

908. Trans-2-decenoyl-ACP isomerase
   Trans-Dec-2-enoyl-[acyl-carrier protein] <=> Cis-dec-3-enoyl-[acyl-carrier protein] (n-C10:1)  (cytosol)

909. 3-oxoacyl-[acyl-carrier-protein] synthase (n-C12:1), EC 2.3.1.41
   Cis-dec-3-enoyl-[acyl-carrier protein] (n-C10:1) + H+ + Malonyl-[acyl-carrier protein] => 3-oxo-cis-dodec-5-enoyl-[acyl-carrier protein] + Acyl carrier protein + CO2  (cytosol)
   Genes: WP_143333037.1

910. 3-oxoacyl-[acyl-carrier-protein] reductase (n-C12:1), EC 1.1.1.100
   3-oxo-cis-dodec-5-enoyl-[acyl-carrier protein] + H+ + NADPH => (R)-3-hydroxy-cis-dodec-5-enoyl-[acyl-carrier protein] + NADP+  (cytosol)
   Genes: WP_143332978.1 or WP_143333036.1 or WP_143333243.1

911. 3-hydroxyacyl-[acyl-carrier-protein] dehydratase (n-C12:1), EC 4.2.1.61
   (R)-3-hydroxy-cis-dodec-5-enoyl-[acyl-carrier protein] => H2O + Trans-3-cis-5-dodecenoyl-[acyl-carrier protein]  (cytosol)
   Genes: WP_077863164.1

912. Enoyl-[acyl-carrier-protein] reductase (NADH) (n-C12:1), EC 1.3.1.9
   H+ + NADH + Trans-3-cis-5-dodecenoyl-[acyl-carrier protein] => Cis-dodec-5-enoyl-[acyl-carrier protein] (n-C12:1) + NAD+  (cytosol)
   Genes: WP_143333035.1

913. 3-oxoacyl-[acyl-carrier-protein] synthase (n-C14:1), EC 2.3.1.41
   Cis-dodec-5-enoyl-[acyl-carrier protein] (n-C12:1) + H+ + Malonyl-[acyl-carrier protein] => 3-oxo-cis-myristol-7-eoyl-[acyl-carrier protein] + Acyl carrier protein + CO2  (cytosol)
   Genes: WP_143333037.1

914. 3-oxoacyl-[acyl-carrier-protein] reductase (n-C14:1), EC 1.1.1.100
   3-oxo-cis-myristol-7-eoyl-[acyl-carrier protein] + H+ + NADPH => (R)-3-hydroxy-cis-myristol-7-eoyl-[acyl-carrier protein] + NADP+  (cytosol)
   Genes: WP_143332978.1 or WP_143333036.1 or WP_143333243.1

915. 3-hydroxyacyl-[acyl-carrier-protein] dehydratase (n-C14:1), EC 4.2.1.61
   (R)-3-hydroxy-cis-myristol-7-eoyl-[acyl-carrier protein] => H2O + Trans-3-cis-7-myristoleoyl-[acyl-carrier protein]  (cytosol)
   Genes: WP_077863164.1

916. Enoyl-[acyl-carrier-protein] reductase (NADH) (n-C14:1), EC 1.3.1.9
   H+ + NADH + Trans-3-cis-7-myristoleoyl-[acyl-carrier protein] => NAD+ + Cis-tetradec-7-enoyl-[acyl-carrier protein] (n-C14:1)  (cytosol)
   Genes: WP_143333035.1

917. Taurine transport via ABC system, EC 3.6.3.36
   ATP [cytosol] + H2O [cytosol] + Taurine [extracellular space] => ADP [cytosol] + H+ [cytosol] + Phosphate [cytosol] + Taurine [cytosol]
   Genes: WP_143333059.1 and WP_143333865.1

918. FMNH2 dependent monooxygenase
   Reduced FMN + O2 + Taurine => Aminoacetaldehyde + FMN + H+ + H2O + Sulfite  (cytosol)

919. Tetrathionate transport via diffusion extracellular to periplasm
   Tetrathionate [extracellular space] <=> Tetrathionate [periplasm]

920. Thiamine transport via ABC system
   ATP [cytosol] + H2O [cytosol] + Thiamin [extracellular space] => ADP [cytosol] + H+ [cytosol] + Phosphate [cytosol] + Thiamin [cytosol]
   Genes: WP_143333450.1

921. Acidphosphatase, EC 3.1.3.2
   2 H2O + Thiamine diphosphate => H+ + 2 Phosphate + Thiamin  (cytosol)

922. THRA2i
   L-Allo-threonine => Acetaldehyde + Glycine  (cytosol)
   Genes: WP_143333505.1

923. L-threonine transport via ABC system
   ATP [cytosol] + H2O [cytosol] + L-Threonine [extracellular space] => ADP [cytosol] + H+ [cytosol] + Phosphate [cytosol] + L-Threonine [cytosol]
   Genes: WP_143333308.1

924. THRAi
   L-Threonine => Acetaldehyde + Glycine  (cytosol)
   Genes: WP_143333505.1

925. L-threonine reversible transport via proton symport (periplasm)
   H+ [periplasm] + L-Threonine [periplasm] <=> H+ [cytosol] + L-Threonine [cytosol]

926. L-Threonine:tRNA(Thr) ligase (AMP-forming), EC 6.1.1.3
   TRNA(Thr) + ATP + L-Threonine => L-Threonyl-tRNA(Thr) + AMP + Diphosphate  (cytosol)
   Genes: WP_004636502.1

927. L-threonine transport via ABC system (periplasm)
   ATP [cytosol] + H2O [cytosol] + L-Threonine [periplasm] => ADP [cytosol] + H+ [cytosol] + Phosphate [cytosol] + L-Threonine [cytosol]
   Genes: WP_143333308.1

928. Trehalose  transport via ABC system
   ATP [cytosol] + H2O [cytosol] + Trehalose [extracellular space] => ADP [cytosol] + H+ [cytosol] + Phosphate [cytosol] + Trehalose [cytosol]
   Genes: WP_077862858.1 and WP_111950235.1

929. Trehalose transport via PEP:Pyr PTS, EC 2.7.1.69
   Phosphoenolpyruvate [cytosol] + Trehalose [extracellular space] => Pyruvate [cytosol] + Alpha,alpha'-Trehalose 6-phosphate [cytosol]
   Genes: WP_143332967.1 or (WP_004635730.1 and WP_143333576.1)

930. Trehalose transport via diffusion (extracellular to periplasm)
   Trehalose [extracellular space] <=> Trehalose [periplasm]

931. Trehalose transport via PEP:Pyr PTS (periplasm), EC 2.7.1.69
   Phosphoenolpyruvate [cytosol] + Trehalose [periplasm] => Pyruvate [cytosol] + Alpha,alpha'-Trehalose 6-phosphate [cytosol]
   Genes: WP_143332967.1 or WP_143332976.1

932. L tryptophan reversible transport via proton symport
   H+ [extracellular space] + L-Tryptophan [extracellular space] <=> H+ [cytosol] + L-Tryptophan [cytosol]

933. Glucuronosyltransferase (tryptophanyl)
   L-Tryptophan + UDP-D-glucuronate <=> UDP + Tryptophanyl-beta-D-glucuronide  (cytosol)

934. Beta-glucuronidase (tryptophanyl)
   H2O + Tryptophanyl-beta-D-glucuronide => D-Glucuronate + H+ + L-Tryptophan  (cytosol)

935. L-Tryptophan -tRNA(Trp) ligase (AMP-forming), EC 6.1.1.2
   TRNA(Trp) + ATP + L-Tryptophan => L-Tryptophanyl-tRNA(Trp) + AMP + Diphosphate  (cytosol)
   Genes: WP_004392762.1

936. Thiosulfate transport via ABC system, EC 3.6.3.25
   ATP [cytosol] + H2O [cytosol] + Thiosulfate [extracellular space] => ADP [cytosol] + H+ [cytosol] + Phosphate [cytosol] + Thiosulfate [cytosol]
   Genes: WP_077862206.1 or WP_143333338.1

937. Uracil transport via facilated diffusion
   Uracil [extracellular space] <=> Uracil [cytosol]
   Genes: WP_077862953.1

938. Uracil transport in via proton symport
   H+ [extracellular space] + Uracil [extracellular space] => H+ [cytosol] + Uracil [cytosol]
   Genes: WP_077862953.1

939. Uridine transport via diffusion (extracellular to periplasm)
   Uridine [extracellular space] <=> Uridine [periplasm]

940. L-valine transport via ABC system
   ATP [cytosol] + H2O [cytosol] + L-Valine [extracellular space] => ADP [cytosol] + H+ [cytosol] + Phosphate [cytosol] + L-Valine [cytosol]
   Genes: WP_143333308.1

941. L valine reversible transport via proton symport
   H+ [extracellular space] + L-Valine [extracellular space] <=> H+ [cytosol] + L-Valine [cytosol]
   Genes: WP_111951034.1 or WP_143333350.1 or WP_143333670.1

942. L-valine reversible transport via proton symport (periplasm)
   H+ [periplasm] + L-Valine [periplasm] <=> H+ [cytosol] + L-Valine [cytosol]

943. L-Valine:tRNAVal ligase (AMP-forming), EC 6.1.1.9
   TRNA(Val) + ATP + L-Valine => L-Valyl-tRNA(Val) + AMP + Diphosphate  (cytosol)
   Genes: WP_004635622.1

944. L-valine transport via ABC system (periplasm)
   ATP [cytosol] + H2O [cytosol] + L-Valine [periplasm] => ADP [cytosol] + H+ [cytosol] + Phosphate [cytosol] + L-Valine [cytosol]
   Genes: WP_143333308.1

945. Xanthine transport in via proton symport
   H+ [extracellular space] + Xanthine [extracellular space] => H+ [cytosol] + Xanthine [cytosol]
   Genes: WP_112788152.1

946. D-xylose transport via ABC system
   ATP [cytosol] + H2O [cytosol] + D-Xylose [extracellular space] => ADP [cytosol] + H+ [cytosol] + Phosphate [cytosol] + D-Xylose [cytosol]
   Genes: WP_143333881.1 or (WP_077862858.1 and WP_111950235.1) or (WP_004636554.1 and WP_004636556.1 and WP_143333293.1 and WP_143333294.1)

947. Zinc transport via ABC system, EC 3.6.3.5
   ATP [cytosol] + H2O [cytosol] + Zinc [extracellular space] => ADP [cytosol] + H+ [cytosol] + Phosphate [cytosol] + Zinc [cytosol]
   Genes: WP_143333148.1 or WP_143333338.1 or WP_143333406.1 or (WP_004634725.1 and WP_077862987.1 and WP_143333115.1)

948. GTP phosphohydrolase
   GTP + H2O => GDP + Phosphate  (cytosol)
   Genes: WP_004636321.1

949. Selenomethionine:tRNAMet ligase (AMP-forming)
   TRNA(Met) + Selenomethionine + ATP => Selenomethionyl-tRNA(Met) + Diphosphate + AMP  (cytosol)
   Genes: WP_016177703.1

950. Selenophosphate synthase, EC 2.7.9.3
   Selenide + ATP + H2O => Selenophosphate + Phosphate + AMP  (cytosol)
   Genes: WP_009245250.1

951. Undecaprenol kinase
   Undecaprenol + ATP => ADP + H+ + Undecaprenyl phosphate  (cytosol)
   Genes: WP_004636215.1

952. UDP-alpha-D-glucose:1,2-diacyl-sn-glycerol 3-alpha-D-glucosyltransferase
   1,2-Diacyl-sn-glycerol + UDPglucose <=> 3-D-Glucosyl-1,2-diacylglycerol + UDP  (cytosol)
   Genes: WP_004635484.1

953. UDP-glucose:1,2-diacyl-3-O-(alpha-D-glucopyranosyl)-sn-glycerol (1->2) glucosyltransferase
   UDPglucose + 3-D-Glucosyl-1,2-diacylglycerol <=> alpha-Kojibiosyldiacylglycerol + UDP  (cytosol)
   Genes: WP_004635479.1

954. CTP:phosphatidate cytidyltransferase
   CTP + Phosphatidate S. Aureus => Diphosphate + CDP diacylglycerol (homo sapiens)  (cytosol)
   Genes: WP_003776651.1

955. 4-amino-5-hydroxymethyl-2-methylpyrimidine 5-phosphotransferase (ATP)
   4-Amino-2-methyl-5-phosphomethylpyrimidine + ATP => H+ + ADP + 2-Methyl-4-amino-5-hydroxymethylpyrimidine diphosphate  (cytosol)
   Genes: WP_004634515.1

956. 2-Methyl-4-amino-5-hydroxymethylpyrimidine diphosphatase, EC 3.6.1.-
   2-Methyl-4-amino-5-hydroxymethylpyrimidine diphosphate + H2O => 4-Amino-2-methyl-5-phosphomethylpyrimidine + H+ + Phosphate  (cytosol)
   Genes: WP_143333393.1

957. 4-amino-5-aminomethyl-2-methylpyrimidine aminohydrolase
   4-Amino-5-aminomethyl-2-methylpyrimidine + H2O <=> Ammonia + 4-Amino-5-hydroxymethyl-2-methylpyrimidine  (cytosol)
   Genes: WP_004636950.1

958. Hydroxymethylpyrimidine kinase (CTP)
   4-Amino-5-hydroxymethyl-2-methylpyrimidine + CTP => 4-Amino-2-methyl-5-phosphomethylpyrimidine + CDP + H+  (cytosol)
   Genes: WP_143333603.1

959. Hydroxymethylpyrimidine kinase (UTP)
   4-Amino-5-hydroxymethyl-2-methylpyrimidine + UTP => 4-Amino-2-methyl-5-phosphomethylpyrimidine + H+ + UDP  (cytosol)
   Genes: WP_143333603.1

960. Hydroxymethylpyrimidine kinase (GTP)
   4-Amino-5-hydroxymethyl-2-methylpyrimidine + GTP => 4-Amino-2-methyl-5-phosphomethylpyrimidine + GDP + H+  (cytosol)
   Genes: WP_143333603.1

961. Aminopyrimidine aminohydrolase
   H2O + 4-Amino-5-aminomethyl-2-methylpyrimidine <=> 4-Amino-5-hydroxymethyl-2-methylpyrimidine + Ammonium  (cytosol)
   Genes: WP_004636950.1

962. Lipoate protein ligase 1
   ATP + (R)-Lipoate => Lipoyl-adenylate + Diphosphate  (cytosol)
   Genes: WP_004634980.1

963. L-Asparagine:tRNA(Asn) ligase (AMP-forming), EC 6.1.1.22
   TRNA(Asn) + ATP + L-Asparagine => L-Asparaginyl-tRNA(Asn) + AMP + Diphosphate  (cytosol)
   Genes: WP_004636489.1

964. GcvH-L complex reverse ADP ribosylation
   N-Lipoyl ADP-ribose gcvh-L protein + H2O <=> N-Lipoyl gcvh-L protein + ADP-Ribose + H+  (cytosol)
   Genes: WP_006703251.1 and WP_004634983.1

965. Selenomethionine adenosyltransferase, EC 2.5.1.6
   ATP + H2O + Selenomethionine => Se-Adenosylselenomethionine + Phosphate + Diphosphate  (cytosol)
   Genes: WP_143333267.1 or WP_004636640.1

966. Nicotinic acid transport
   Nicotinate [extracellular space] => Nicotinate [cytosol]

967. 5 formyltetrahydrofolate cyclo ligase
   5 Formyltetrahydrofolate + ATP <=> ADP + Phosphate + 5,10-Methenyltetrahydrofolate  (cytosol)

968. HPA permease
   3 Hydroxyphenylacetic [periplasm] + H+ [periplasm] <=> 3 Hydroxyphenylacetic [cytosol] + H+ [cytosol]
   Genes: WP_004634860.1

969. HPA monooxygenase, EC 1.14.13.3, 1.14.14.9
   H+ + 3 Hydroxyphenylacetic + O2 + NADH <=> H2O + NAD+ + 3-4-Dihydroxyphenylacetate  (cytosol)
   Genes: WP_015359499.1

970. D-carnitine transport via ABC system (periplasm)
   D-Carnitine [periplasm] + ATP [cytosol] + H2O [cytosol] => D-Carnitine [cytosol] + ADP [cytosol] + H+ [cytosol] + Phosphate [cytosol]
   Genes: WP_081476610.1

971. 4,5-dihydroxy-2,3-pentanedione cyclization (spontaneous)
   4,5-dihydroxy-2,3-pentanedione <=> (2R,4S)-2-methyl-2,4-dihydroxydihydrofuran-3-one  (cytosol)
   Genes: none (spontaneous)

972. (2R,4S)-2-methyl-2,3,3,4-tetrahydroxytetrahydrofuran synthesis (spontaneous)
   H2O + (2R,4S)-2-methyl-2,4-dihydroxydihydrofuran-3-one <=> (2R,4S)-2-methyl-2,3,3,4-tetrahydroxytetrahydrofuran  (cytosol)
   Genes: none (spontaneous)

973. Iron (III) transport via ABC system (GTP) (periplasm)
   GTP [cytosol] + H2O [cytosol] + Fe3+ [periplasm] => Fe3+ [cytosol] + GDP [cytosol] + H+ [cytosol] + Phosphate [cytosol]
   Genes: WP_004636281.1

974. Lacaldehyde reductase (R-propane-1,2-diol forming), EC 1.1.1.77
   D-Lactaldehyde + H+ + NADH <=> (R)-Propane-1,2-diol + NAD+  (cytosol)
   Genes: WP_004636964.1

975. Propane-1,2-diol:NADP+ 1-oxidoreductase, EC 1.1.1
   H+ + D-Lactaldehyde + NADPH <=> (R)-Propane-1,2-diol + NADP+  (cytosol)
   Genes: WP_004237690.1

976. Melibiose transport via ABC system (import)
   Melibiose [extracellular space] + ATP [cytosol] + H2O [cytosol] => Melibiose [cytosol] + Phosphate [cytosol] + ADP [cytosol] + H+ [cytosol]
   Genes: WP_004635500.1

977. L-proline transport via ABC system (periplasm)
   L-Proline [periplasm] + ATP [cytosol] + H2O [cytosol] => ADP [cytosol] + H+ [cytosol] + Phosphate [cytosol] + L-Proline [cytosol]
   Genes: WP_081476610.1

978. Raffinose transport via ABC system (import)
   ATP [cytosol] + H2O [cytosol] + Raffinose [extracellular space] => ADP [cytosol] + H+ [cytosol] + Phosphate [cytosol] + Raffinose [cytosol]
   Genes: WP_004635500.1

979. bifunctional acetaldehyde-CoA/alcohol dehydrogenase // Methylmalonate-semialdehyde dehydrogenase (propanol), EC 1.2.1.87
   Propanal [periplasm] + CoA [cytosol] + NAD+ [cytosol] => H+ [cytosol] + NADH [cytosol] + Propanoyl-CoA [cytosol]
   Genes: WP_004636964.1

980. ornithine carbamoyltransferase, EC 2.1.3.3
   Carbamoyl phosphate + L Ornithine <=> L-Citrulline + H+ + Phosphate  (cytosol)
   Genes: WP_004634734.1

981. Pyruvate kinase(2), EC 2.7.1.40
   H+ + Phosphoenolpyruvate + UDP => Pyruvate + UTP  (cytosol)
   Genes: WP_007725368.1

982. Ribonucleoside-triphosphate reductase (UTP) (flavodoxin)
   UTP + Flavodoxin (reduced) - obsolete => DUTP + H2O + Flavodoxin (oxidized) - obsolete  (cytosol)
   Genes: WP_111951215.1

983. oxoacyl-[acyl-carrier-protein] reductase, EC 1.1.1.211, 1.1.1.35
   (S)-3-Hydroxyacyl-CoA + NAD+ <=> H+ + NADH + 3-Oxoacyl-CoA  (cytosol)
   Genes: WP_004635063.1

984. Lactaldehyde dehydrogenase, EC 1.2.1.22
   H2O + L-Lactaldehyde + NAD+ <=> 2 H+ + NADH + L-Lactate  (cytosol)
   Genes: WP_016174279.1

985. Malate HNa lactate antiporter
   L-Lactate [cytosol] + Sodium [cytosol] + 2 H+ [extracellular space] + L-Malate [extracellular space] => 2 H+ [cytosol] + L-Malate [cytosol] + L-Lactate [extracellular space] + Sodium [extracellular space]
   Genes: WP_143333735.1

986. 4-hydroxybenzaldehyde dehydrogenase, EC 1.2.1.28, 1.2.1.64
   4-Hydroxybenzaldehyde + H2O + NAD+ => 4-Hydroxybenzoate + 2 H+ + NADH  (cytosol)
   Genes: WP_016174279.1

987. Benzyl alcohol, EC 1.1.1.1, 1.1.1.21, 1.1.1.90
   Benzaldehyde + NAD+ <=> Benzaldehyde + H+ + NADH  (cytosol)
   Genes: WP_004237690.1

988. L-ascorbate transport via PEP:Pyr PTS (periplasm)
   L-Ascorbate [periplasm] + Phosphoenolpyruvate [cytosol] => L-Ascorbate 6-phosphate [cytosol] + Pyruvate [cytosol]
   Genes: WP_004635731.1 and WP_013711124.1 and NP_269925.1

989. R R butanediol dehydrogenase, EC 1.1.1.4
   R R 2 3 Butanediol + NAD+ <=> H+ + NADH + R Acetoin  (cytosol)
   Genes: WP_002506185.1

990. Acetoin efflux  via ABC system
   ATP [cytosol] + H2O [cytosol] + R Acetoin [cytosol] => ADP [cytosol] + H+ [cytosol] + Phosphate [cytosol] + R Acetoin [extracellular space]
   Genes: WP_077863007.1 and WP_077863260.1 and WP_143333088.1

991. Acetoin transport via ABC system
   ATP [cytosol] + H2O [cytosol] + R Acetoin [extracellular space] => ADP [cytosol] + H+ [cytosol] + Phosphate [cytosol] + R Acetoin [cytosol]
   Genes: WP_077863007.1 and WP_077863260.1 and WP_143333088.1

992. Iron (III) transport via ABC system, EC 3.6.3.30
   ATP [cytosol] + H2O [cytosol] + Fe3+ [extracellular space] => ADP [cytosol] + Fe3+ [cytosol] + H+ [cytosol] + Phosphate [cytosol]
   Genes: WP_002372520.1

993. L-ribulose-phosphate 4-epimerase, EC 5.1.3.4
   L-Ribulose 5-phosphate <=> D-Xylulose 5-phosphate  (cytosol)
   Genes: WP_004636565.1

994. Aminobutyraldehyde dehydrogenase, EC 1.2.1.-, 1.2.1.19, 1.2.1.3
   4-Aminobutanal + H2O + NAD+ => 4-Aminobutanoate + 2 H+ + NADH  (cytosol)
   Genes: WP_016174279.1

995. 4-Aminobutyraldehyde:NAD+ oxidoreductase, EC 1.2.1, 1.2.1.3
   4-Aminobutanal + H2O + NADP+ => 4-Aminobutanoate + 2 H+ + NADPH  (cytosol)
   Genes: WP_016174279.1

996. Acetylornithine deacetylase, EC 3.5.1.14, 3.5.1.16
   N2-Acetyl-L-ornithine + H2O => Acetate + Ornithine  (cytosol)
   Genes: WP_009345036.1

997. Aldose reductase (methylglyoxal), EC 1.1.1, 1.1.1.-
   H+ + Methylglyoxal + NADPH => Acetol cytosol + NADP+  (cytosol)
   Genes: WP_004635852.1

998. PheFumT
   L-Phenylalanine [extracellular space] + Fumarate [extracellular space] => L-Phenylalanine [cytosol] + Fumarate [cytosol]
   Genes: WP_143333507.1

999. L-Phenylalanine,tetrahydrobiopterin:oxygen oxidoreductase (4-hydroxylating) Phenylalanine, tyrosine and tryptophan biosynthesis EC:1.14.16.1, EC 1.14.16.4
   O2 + L-Phenylalanine + Tetrahydrobiopterin => H2O + L-Tyrosine + 6,7-Dihydrobiopterin  (cytosol)

1000. 6,7-dihydropteridine reductase, EC 1.5.1.34
   H+ + NADH + 6,7-Dihydrobiopterin => NAD+ + Tetrahydrobiopterin  (cytosol)

1001. Tyrosyl-tRNA synthetase, EC 6.1.1.1
   TRNA(Tyr) + ATP + L-Tyrosine => L-Tyrosyl-tRNA(Tyr) + AMP + Diphosphate  (cytosol)
   Genes: WP_004635076.1

1002. Seryl-tRNA synthetase, EC 6.1.1.11
   TRNA(Ser) + ATP + L-Tyrosine => L-Seryl-tRNA(Ser) + AMP + Diphosphate  (cytosol)
   Genes: WP_004634757.1

1003. Tyrosine transport
   H+ [extracellular space] + L-Tyrosine [extracellular space] <=> H+ [cytosol] + L-Tyrosine [cytosol]

1004. L-Phenylalanine:tRNA(Ala) ligase (AMP-forming), EC 6.1.1.20
   TRNA(Phe) + ATP + L-Phenylalanine => L-Phenylalanyl-tRNA(Phe) + AMP + Diphosphate  (cytosol)
   Genes: WP_004635870.1

1005. PheSuccT
   L-Phenylalanine [extracellular space] + Succinate [extracellular space] => L-Phenylalanine [cytosol] + Succinate [cytosol]
   Genes: WP_143333507.1

1006. CysFumT
   L-Cysteine [extracellular space] + Fumarate [extracellular space] => L-Cysteine [cytosol] + Fumarate [cytosol]
   Genes: WP_143333507.1

1007. CysSuccT
   L-Cysteine [extracellular space] + Succinate [extracellular space] => L-Cysteine [cytosol] + Succinate [cytosol]
   Genes: WP_143333507.1

1008. 26dapFumT
   Meso-2,6-Diaminoheptanedioate [extracellular space] + Fumarate [extracellular space] => Meso-2,6-Diaminoheptanedioate [cytosol] + Fumarate [cytosol]
   Genes: WP_143333507.1

1009. 26dapSuccT
   Meso-2,6-Diaminoheptanedioate [extracellular space] + Succinate [extracellular space] => Meso-2,6-Diaminoheptanedioate [cytosol] + Succinate [cytosol]
   Genes: WP_143333507.1

1010. IleFumT
   L-Isoleucine [extracellular space] + Fumarate [extracellular space] => L-Isoleucine [cytosol] + Fumarate [cytosol]
   Genes: WP_143333507.1

1011. IleSuccT
   L-Isoleucine [extracellular space] + Succinate [extracellular space] => L-Isoleucine [cytosol] + Succinate [cytosol]
   Genes: WP_143333507.1

1012. Biotin transporter
   ATP [cytosol] + H2O [cytosol] + Biotin [extracellular space] => ADP [cytosol] + H+ [cytosol] + Phosphate [cytosol] + Biotin [cytosol]
   Genes: WP_111949520.1

1013. biotin--[acetyl-CoA-carboxylase] ligase, EC 6.2.1.11, 6.3.4.10, 6.3.4.11
   ATP + Biotin + H+ => Biotinyl-5-AMP + Diphosphate  (cytosol)
   Genes: WP_143333332.1

1014. L-fucose isomerase, EC 5.3.1.3
   D Arabinose <=> D-Ribulose  (cytosol)
   Genes: WP_143333279.1

1015. Calcium transport via ABC system, EC 3.6.3.8, 3.6.3.-
   ATP [cytosol] + H2O [cytosol] + Calcium [extracellular space] => ADP [cytosol] + Calcium [cytosol] + H+ [cytosol] + Phosphate [cytosol]
   Genes: WP_143333163.1

1016. Calcium efflux  via ABC system, EC 3.6.3.8, 3.6.3.-
   ATP [cytosol] + Calcium [cytosol] + H2O [cytosol] => ADP [cytosol] + H+ [cytosol] + Phosphate [cytosol] + Calcium [extracellular space]
   Genes: WP_143333163.1

1017. Chromate transport via ABC system (periplasm)
   ATP [cytosol] + H2O [cytosol] + Chromate [periplasm] => ADP [cytosol] + H+ [cytosol] + Phosphate [cytosol] + Chromate [cytosol]
   Genes: WP_143333338.1

1018. Chromate transport out via proton antiport (cytoplasm to periplasm)
   H+ [periplasm] + Chromate [cytosol] => H+ [cytosol] + Chromate [periplasm]
   Genes: WP_004634600.1

1019. Copper (Cu2+) ABC transporter (periplasm), EC 3.6.3.4, 3.6.3.-
   ATP [cytosol] + Cu2+ [cytosol] + H2O [cytosol] => ADP [cytosol] + H+ [cytosol] + Phosphate [cytosol] + Cu2+ [periplasm]
   Genes: WP_077316326.1

1020. Copper transport in via permease (no H+)
   Cu2+ [periplasm] => Cu2+ [cytosol]

1021. Copper export via ATPase, EC 3.6.3.4, 3.6.3.-
   ATP [cytosol] + Cu2+ [cytosol] + H2O [cytosol] => ADP [cytosol] + H+ [cytosol] + Phosphate [cytosol] + Cu2+ [extracellular space]
   Genes: WP_112786910.1 or WP_143333492.1

1022. Copper transport via ABC system, EC 3.6.3.4
   ATP [cytosol] + H2O [cytosol] + Cu2+ [extracellular space] => ADP [cytosol] + Cu2+ [cytosol] + H+ [cytosol] + Phosphate [cytosol]

1023. D-arabinose transport via ABC system (periplasm)
   ATP [cytosol] + H2O [cytosol] + D Arabinose [periplasm] => ADP [cytosol] + H+ [cytosol] + Phosphate [cytosol] + D Arabinose [cytosol]
   Genes: WP_143333241.1

1024. D-arabinose transport via proton antiport (periplasm)
   H+ [periplasm] + D Arabinose [cytosol] => H+ [cytosol] + D Arabinose [periplasm]
   Genes: WP_077862248.1

1025. DHFOR2
   7,8-Dihydrofolate + NADP+ <=> NADPH + Folate  (cytosol)
   Genes: WP_143333390.1

1026. Folate reductase, EC 1.5.1.3
   NADPH + Folate => 7,8-Dihydrofolate + NADP+  (cytosol)

1027. Rubredoxin oxidoreductase
   NADH + 2 Rubredoxin oxidized => H+ + NAD+ + 2 Rubredoxin reduced  (cytosol)
   Genes: WP_112788477.1

1028. Rubredoxin oxygen reductase
   4 H+ + O2 + 4 Rubredoxin reduced => 2 H2O + 4 Rubredoxin oxidized  (cytosol)

1029. Spermidine transport via ABC system, EC 3.6.3.31
   ATP [cytosol] + H2O [cytosol] + Spermidine [extracellular space] => ADP [cytosol] + H+ [cytosol] + Phosphate [cytosol] + Spermidine [cytosol]
   Genes: WP_111950235.1 or (WP_004636833.1 and WP_077862786.1 and WP_111973637.1 and WP_143333680.1)

1030. SPMDt3
   Spermidine [cytosol] + H+ [extracellular space] => H+ [cytosol] + Spermidine [extracellular space]

1031. Spermidine transport out via proton antiport (periplasm)
   Spermidine [cytosol] + H+ [periplasm] => H+ [cytosol] + Spermidine [periplasm]

1032. Spermidine transport via ABC system (periplasm), EC 3.6.3.31
   ATP [cytosol] + H2O [cytosol] + Spermidine [periplasm] => ADP [cytosol] + H+ [cytosol] + Phosphate [cytosol] + Spermidine [cytosol]
   Genes: WP_111950235.1 or WP_143333450.1